Diverse ubiquitin codes in the regulation of inflammatory signaling
Diverse ubiquitin codes in the regulation of inflammatory signaling. Fumiyo IKEDA. Proc Jpn Acad Ser B Phys Biol Sci. 2020 Nov 11;96(9):431-439. PMC7725656, F2

Ubiquitin codes in the TNF-induced signaling cascade. Tumor necrosis factor (TNF) binding to its receptor TNF receptor (TNFR) 1 recruits multiple molecules to form the TNFR complex I. In this complex, cIAP (E3) ubiquitinates itself and RIPK1 with different linkage types of ubiquitin chains. By interacting with Lys63-linked ubiquitin chains on RIPK1, the TAB2/TAK1 complex is recruited to the complex and participates in activating the IκB kinase (IKK). In the downstream NF-κB pathway, LUBAC components, HOIP, HOIL-1L, and SHARPIN linearly ubiquitinate the NF-κB essential modulator (NEMO) and RIPK1. Recruitment of LUBAC and NEMO also depends on ubiquitin chain binding. Activation of IKK leads to phosphorylation and ubiquitin-dependent proteasomal degradation of an inhibitory protein IκB-α leading to nuclear translocation of transcription factors NF-κB. Deubiquitinases, OTULIN, CYLD, and A20 counteract ligase-dependent ubiquitination, thus inhibiting the signaling cascade. Not only the IKK-NF-κB pathway, TNF also activates pathways mediated by MAPKs such as JNK and p38 kinases.

Possible Homo sapiens genes, matched automatically to the figure's text: TNF, TRAF2, TRADD, RIPK1, CYLD, TAB2, SHARPIN, OTULIN, SPATA2, RELA, ATF2
